One subsystem of OptFlux repository model iLB1027, a genome-scale metabolic model of an organism that the file does not name: 2 reactions and 2 genes.
The model file names no subsystems; reactions are grouped by the subsystem or pathway that their identifiers have in BiGG, VMH, KEGG or MetaCyc, so a group may be only a fragment of its pathway.

- Pyruvate + ATP + Phosphate → H+ + Phosphoenolpyruvate + Diphosphate + AMP in the chloroplast. Pyruvate phosphate dikinase (EC 2.7.9.1), encoded by G_304572.
- CO2 + H2O + Phosphoenolpyruvate → Oxaloacetate + H+ + Phosphate in the chloroplast. Phosphoenolpyruvate carboxylase, encoded by G_308762.

Subsystem: Carbon fixation